SFRP1
Type: protein
Organism: Homo sapiens
Identifier: Q8N474
Protein name: Secreted frizzled-related protein 1

Curated causal relations that act on it:
hsa-miR-582-3p (microRNA) represses the expression of SFRP1 by post transcriptional regulation.
  Evidence (PMID 26468775; Homo sapiens, NCI-H1703 cell): MiR-582-3p directly targets multiple negative regulators of the Wnt pathway.   Overall, our results demonstrate that miR-582-3p activates Wnt signalling by targeting AXIN2, DKK3 and SFRP1 enhances stem cell-like traits; and leads to tumour recurrence and poor prognosis in NSCLC patients.

MYC (Myc proto-oncogene protein) represses the expression of SFRP1 by transcriptional regulation (indirect).
  Evidence (PMID 17485441; Homo sapiens, IMEC cell, mammary epithelial cell): c-Myc suppresses the Wnt inhibitors DKK1 and SFRP1, and derepression of DKK1 or SFRP1 reduces Myc-dependent transforming activity